# lophenol:NADP+ 3-oxidoreductase
KEGG reaction R05691

Equation:
Lophenol + NADP+ <=> 4alpha-Methyl-5alpha-cholest-7-en-3-one + NADPH + H+

Compounds:
NADPH (C00005, C21H30N7O17P3)
NADP+ (C00006, C21H29N7O17P3)
H+ (C00080, H)
4alpha-Methyl-5alpha-cholest-7-en-3-one (C04453, C28H46O)
Lophenol (C08825, C28H48O)

Substrate-product pairs:
NADPH / NADP+ (RC00001)
4alpha-Methyl-5alpha-cholest-7-en-3-one / Lophenol (RC00154)

Enzymes:
3beta-hydroxysteroid 3-dehydrogenase (EC 1.1.1.270)

Cross-references:
RHEA: 18412
